Acetyl-CoA acetyltransferase (ERG10, YPL028W, UniProt P41338); also called Acetoacetyl-CoA thiolase, Ergosterol biosynthesis protein 10

Organism: Saccharomyces cerevisiae S288C
EC: 2.3.1.9
Location: Cytoplasm
General function: Involved in transferase activity, transferring acyl groups other than amino-acyl groups
Specific function: Catalyzes the formation of acetoacetyl-CoA in the biosynthesis of mevalonate, an intermediate required for the biosynthesis of sterols and nonsterol isoprenoids

Reactions:
Acetyl-CoA <=> Coenzyme A + acetoacetyl-CoA
Acetyl-CoA => acetoacetyl-CoA + Coenzyme A

Pathways:
Cholesterol biosynthesis and metabolism CE(10:0) (PW002545); Cholesterol biosynthesis and metabolism CE(14:0) (PW002544); Fatty acid metabolism (PW002460); Pyruvate metabolism (PW002447); Terpenoid backbone biosynthesis (PW002485); Butanoate metabolism (ec00650); Fatty acid metabolism (ec00071); Lysine degradation (ec00310); Propanoate metabolism (ec00640); Pyruvate metabolism (ec00620)

Metabolites:
Coenzyme A; Acetyl-CoA; acetoacetyl-CoA

Gene Ontology:
Function: transferase activity; transferase activity, transferring acyl groups; transferase activity, transferring acyl groups other than amino-acyl groups; catalytic activity
Process: metabolic process

References:
PMID 7989303, PMID 9169875, PMID 5571829, PMID 8754796, PMID 14562106, PMID 18407956